teichoic acid N-acetylgalactosaminyltransferase
KEGG ortholog K25653
EC: 2.4.1.-

## Reactions catalysed
- UDP-N-acetyl-D-galactosamine + G13198 <=> UDP + G13199 (R12820)

## Pathways
- Teichoic acid biosynthesis (map00552)

## Functional classification
- KEGG Orthology (KO) > Brite Hierarchies > Protein families: metabolism > Glycosyltransferases
- Glycosyltransferases > Polysaccharide > Bacterial polysaccharide (excluding LPS)
- Glycosyltransferase reactions [br08203.html] > N-Acetylgalactosaminyltransferase reactions

## Cross-references
- COG: COG0438
- CAZy: GT4

## References
- Denapaite D et al. Biosynthesis of teichoic acids in Streptococcus pneumoniae and closely related species: lessons from genomes. Microb Drug Resist 18:344-58 (2012) doi:10.1089/mdr.2012.0026
